Reaction: formaldehyde + 2 a reduced ferredoxin [iron-sulfur] cluster + 2 H(+) + glycine = 2 an oxidized ferredoxin [iron-sulfur] cluster + sarcosine + H2O
Mass and charge balanced.
Compounds:
- formaldehyde (MNXM1364673; chebi:16842), CH2O, charge 0, SMILES [H]C([H])=O
- a reduced ferredoxin [iron-sulfur] cluster (MNXM169; metacycM:Reduced-ferredoxins), Fe2S2*8, charge 1, SMILES [*][*][Fe+2]1([*][*])[S-2][Fe+3]([*][*])([*][*])[S-2]1
- H(+) (MNXM1; mnx:PROTON), H, charge 1, SMILES [H+]
- glycine (MNXM29; chebi:57305), C2H5NO2, charge 0, SMILES [NH3+]CC(=O)[O-]
- an oxidized ferredoxin [iron-sulfur] cluster (MNXM178; metacycM:Oxidized-ferredoxins), Fe2S2*8, charge 2, SMILES [*][*][Fe+3]1([*][*])[S-2][Fe+3]([*][*])([*][*])[S-2]1
- sarcosine (MNXM300; chebi:57433), C3H7NO2, charge 0, SMILES C[NH2+]CC(=O)[O-]
- H2O (WATER; mnx:WATER), H2O, charge 0, SMILES [H]O[H]

The same reaction in each source database:
- KEGG: Sarcosine + 2 Oxidized ferredoxin + H2O <=> Glycine + Formaldehyde + 2 Reduced ferredoxin + 2 H+
- MetaCyc: sarcosine + H2O + 2 an oxidized ferredoxin [iron-sulfur] cluster => glycine + formaldehyde + 2 a reduced ferredoxin [iron-sulfur] cluster + 2 H+

Names: sarcosine:ferredoxin oxidoreductase (demethylating); N,N-dimethylglycine/sarcosine dehydrogenase (ferredoxin)
EC numbers: 1.5.7.3 (N,N-dimethylglycine/sarcosine dehydrogenase (ferredoxin))
Source identifiers: KEGG R13029, MetaCyc RXN-22743
MetaNetX MNXR199131
